Pathway figure: Profiling metabolites and key enzyme activities in nitrogen and amino acid pathways of G
Paper: Integration of Non-Invasive Micro-Test Technology and 15N Tracing Reveals the Impact of Nitrogen Forms at Different Concentrations on Respiratory and Primary Metabolism in Glycyrrhiza uralensis. Ying Chen, et al. Int J Mol Sci. 2026 Jan;27(1). PMC12786065, F14

Caption: Profiling metabolites and key enzyme activities in nitrogen and amino acid pathways of G. uralensis in response to different nitrogen forms: modified Hoagland solution (control, CK); 0.25, 0.5, 1.25 mmol/L (15NH4)2SO4 (treatments N1, N2, N3); 0.5, 1.0, 2.5 mmol/L K15NO3 (treatments X1, X2, X3). The uptake of NH4+ and NO3− into root cells is mediated by AMT and NRT transporters, respectively. While ammonium can be directly assimilated, nitrate is first reduced to ammonium by the sequential action of NR and NiR. Ammonium assimilation occurs primarily via the GS/GOGAT cycle, with GS incorporating NH4+ into Gln, while GDH provides a secondary pathway to Glu. The required α-ketoglutarate (KGA) is furnished by the TCA cycle—a central respiratory pathway that regenerates carbon skeletons through the sequential oxidation of citrate to KGA, succinate, fumarate, and malate. These nitrogen assimilation products are fundamental precursors for the synthesis of amino acids, proteins, and other growth-related metabolites. A color gradient (blue to red) represents the levels of key enzyme gene expression and metabolite abundance, with red indicating higher values normalized to the control group (set as 1). Note: glutamic acid (Glu), glutamine (Gln), aspartic acid (Asp) and asparagine (Asn)
